Type: protein
Organism: Homo sapiens

Curated causal relations that act on it:
1. MYOM1 (Myomesin-1) up-regulates the quantity of [this protein] by relocalization.
  Evidence (PMID 19840192; Homo sapiens, cardiomyocyte cell line): Ankyrin-B is targeted to the M-line via its interaction with the C-terminal domain of the large sarcomeric protein [this protein]. [this protein] is targeted to the M-line via its N-terminal interactions with myomesin and titin. This population of ankyrin-B recruits B56α, a regulatory subunit of protein phosphatase 2A, to the M-line where the phosphatase may regulate the phosphorylation status of contractile and signalling proteins.
2. TTN (Titin) up-regulates the quantity of [this protein] by relocalization.
  Evidence (PMID 19840192; Homo sapiens, cardiomyocyte cell line): Ankyrin-B is targeted to the M-line via its interaction with the C-terminal domain of the large sarcomeric protein [this protein]. [this protein] is targeted to the M-line via its N-terminal interactions with myomesin and titin. This population of ankyrin-B recruits B56α, a regulatory subunit of protein phosphatase 2A, to the M-line where the phosphatase may regulate the phosphorylation status of contractile and signalling proteins.

Regulated entity: OBSCN
Identifier: Q5VST9
Protein name: Obscurin